MNXR170926: reaction in the MetaNetX namespace

Reaction: tRNA(Tyr) (MNXM1091294) + ATP (MNXM3) + D-tyrosine (MNXM5704) = D-tyrosyl-tRNA(Tyr) (MNXM1091331) + diphosphate (MNXM11) + AMP (MNXM728294)
Not balanced or not checked.

The same reaction in each source database:
- Rhea 57448: D-tyrosine + tRNA(Tyr) + ATP = D-tyrosyl-tRNA(Tyr) + AMP + diphosphate + H(+)
